EC 1.1.1.28: D-lactate dehydrogenase (BRENDA) (part 6 of 6)

Protein in Staphylococcus sp. LDH-1: isolated as high producer of enzyme, growth under anaerobic conditions [Isobe 2002]
Substrates and products in Staphylococcus sp. LDH-1: (R)-lactate + NAD+ <=> pyruvate + NADH [Isobe 2002]; 2-oxobutyrate + NADH <=> 2-hydroxybutyrate + NAD+ (11% of activity with pyruvate) [Isobe 2002]; DL-2-hydroxybutyrate + NAD+ <=> 2-oxobutyrate + NADH (3% of activity with (R)-lactate) [Isobe 2002]; methylpyruvate + NADH <=> ? + NAD+ (84% of activity with pyruvate) [Isobe 2002]; specific for NAD+/NADH [Isobe 2002]

Protein in Fusobacterium nucleatum subsp. nucleatum ATCC 25586 / JCM14847: FN0511 (Q8RG11) (strain JCM 8532) [Furukawa 2014]
Substrates and products in Fusobacterium nucleatum subsp. nucleatum ATCC 25586 / JCM14847: 2-oxobutyrate + NADH + H+ <=> 2-hydroxybutyrate + NAD+ [Furukawa 2014]; 2-oxocaproate + NADH + H+ <=> 2-hydroxycaproate + NAD+ [Furukawa 2014]; hydroxypyruvate + NADH + H+ <=> glycerate + NAD+ [Furukawa 2014]; the enzyme FNLDH exhibits a broad substrate specificity toward hydrophobic 2-oxoacids such as 2-oxobutyrate and 2-oxovalerate. Poor activity with hydroxyphenylpyruvate and 2-oxoisovalerate [Furukawa 2014]; pyruvate + NADH + H+ <=> (R)-lactate + NAD+ [Furukawa 2014]

Protein in Lactobacillus delbrueckii subsp. bulgaricus ATCC 11842: studied in [Zheng 2013]
Natural substrates and products in Lactobacillus delbrueckii subsp. bulgaricus ATCC 11842: (R)-lactate + NAD+ <=> pyruvate + NADH + H+ [Zheng 2013]; pyruvate + NADH + H+ <=> (R)-lactate + NAD+ [Zheng 2013]
Substrates and products in Lactobacillus delbrueckii subsp. bulgaricus ATCC 11842: 2-oxobutyrate + NADH + H+ -> 2-hydroxybutyrate + NAD+ [Zheng 2013]; 2-oxovalerate + NADH + H+ -> 2-hydroxyvalerate + NAD+ [Zheng 2013]; residues Tyr52 and Phe299 are mainly responsible for hindering larger substrates because of their short distance from the side chain of 2-oxocarboxylic acids and their steric orientation in the wild-type enzyme. Substrate specificity and enantioselectivity of D-nLDH and DnLDH mutants, overview [Zheng 2013]

Protein in Shewanella oneidensis: ldhA (Q8EI78) [Kasai 2019]
Substrates and products in Shewanella oneidensis: (R)-lactate + NAD+ -> pyruvate + NADH + H+ [Kasai 2019]
Function in Shewanella oneidensis: physiological function (a deletion mutant lacking all four NADH dehydrogenases retains the ability to grow on N-acetylglucosamine under fumarate-respiring conditions, while an additional deletion of LdhA or respiratory quinone-dependent D-LDH deprives the mutant of this growth ability) [Kasai 2019]
Expression in Shewanella oneidensis: LdhA expression is positively regulated by the cyclic-AMP receptor protein [Kasai 2019]
Names used in Shewanella oneidensis: LdhA [Kasai 2019]; SO_0968 [Kasai 2019]

Protein in Pyricularia oryzae: MGG_01202 (G4MWZ3) [Zhou 2017]
Function in Pyricularia oryzae: physiological function (D-lactate is a key intermediate metabolite of the mobilization of lipids and glycogen. Deletion of D-lactate dehydrogenase DLD1 causes defects in conidiogenesis and appressorium formation, and subsequently the loss of fungal pathogenicity. DLD1 activity is involved in the maintenance of redox homeostasis during conidial germination) [Zhou 2017]
Expression in Pyricularia oryzae: Dld1 is expressed at mycelial and conidial stages [Zhou 2017]
Localisation in Pyricularia oryzae: mitochondrion [Zhou 2017]
Names used in Pyricularia oryzae: DLD1 [Zhou 2017]; MGG_01202 [Zhou 2017]

Protein in Leuconostoc mesenteroides subsp. mesenteroides J18: studied in [Jia 2018]
Substrates and products in Leuconostoc mesenteroides subsp. mesenteroides J18: (R)-lactate + NAD+ <=> pyruvate + NADH + H+ [Jia 2018]; 2-oxobutanoate + NADH + H+ -> 2-hydroxybutanoate + NAD+ [Jia 2018]; no substrate: phenylpyruvate [Jia 2018]; oxaloacetate + NADH + H+ -> D-malate + NAD+ [Jia 2018]; pyruvate + NADH + H+ <=> (R)-lactate + NAD+ [Jia 2018]

Protein in Limosilactobacillus reuteri JN516: studied in [Wang 2018b]
Substrates and products in Limosilactobacillus reuteri JN516: 2-oxoglutarate + NADPH + H+ -> (R)-2-hydroxyglutarate + NADP+ [Wang 2018b]; 3,4-dihydroxyphenylpyruvic acid + NADH + H+ -> D-3,4-dihydroxyphenyllactic acid + NAD+ [Wang 2018b]; 3-methyl-2-oxobutanoate + NADH + H+ -> (R)-2-hydroxy-3-methylbutanoate + NAD+ [Wang 2018b]; 4-methyl-2-oxopentanoate + NADH + H+ -> (R)-2-hydroxy-4-methylpentanoate + NAD+ [Wang 2018b]; no or poor substrates: 2-oxobutanoate, phenylpyruvate, 4-hydroxyphenylpyruvate [Wang 2018b]

Protein in Limosilactobacillus fermentum JN248: studied in [Chen 2017]
Substrates and products in Limosilactobacillus fermentum JN248: 2-oxobutanoate + NADH + H+ -> (R)-2-hydroxybutanoate + NAD+ (12.6% of the activity with pyruvate) [Chen 2017]; 3,4-dihydroxyphenylpyruvate + NADH + H+ -> (R)-3,4-dihydroxyphenyllactate + NAD+ (43.1% of the activity with pyruvate) [Chen 2017]; enzyme displays more than 99% enantioselectivity. No substrates: 3-methyl-2-oxopentanoate, 4-methyl-2-oxopentanoate, indole-3-pyruvate [Chen 2017]; phenylpyruvate + NADH + H+ -> (R)-3-phenyllactate + NAD+ (70.4% of the activity with pyruvate) [Chen 2017]; pyruvate + NADH + H+ -> (R)-lactate + NAD+ [Chen 2017]

Protein in Streptococcus equinus: studied in [Wolin 1964]
Natural substrates and products in Streptococcus equinus: (R)-lactate + NAD+ -> pyruvate + NADH [Wolin 1964]
Cofactors in Streptococcus equinus: NAD+ [Wolin 1964]; NADH [Wolin 1964]
Activators (+) in Streptococcus equinus: fructose 1,6-diphosphate [Wolin 1964]

Protein in Alitta virens: seaworm [Long 1973]
Natural substrates and products in Alitta virens: (R)-lactate + NAD+ -> pyruvate + NADH [Long 1973]
Cofactors in Alitta virens: NAD+ [Long 1973]; NADH [Long 1973]
Inhibitors (-) in Alitta virens: p-hydroxymercuribenzoate [Long 1973]

Protein in Sporolactobacillus inulinus CASD: A0A0M3KL04 [Zhu 2015b]
Substrates and products in Sporolactobacillus inulinus CASD: (R)-lactate + NAD(P)+ <=> pyruvate + NAD(P)H + H+ (the enzyme is confirmed to be a typical D-lactate dehydrogenase based on the activity detected with substrate pyruvate and coenzyme NAD(P)H) [Zhu 2015b]; the bifunctional enzyme from Sporolactobacillus inulinus has both the D-LDH and NAD(P)+/NAD(P)H-utilizing glutamate dehydrogenase (GDH, EC 1.4.1.3) activities, the latter with reversible deamination. Identification of key residues from the crystal structure analysis and site-directed mutagenesis, enzyme reidues Arg234 and Gly79 residues play a significant role in both D-LDH and GDH activities. Residues His295 and Phe298 in DLDH744 are identified to be key residues for lactate dehydrogenase (LDH) activity only, whereas Tyr101 is a unique residue that is critical for GDH activity. DLDH744 is a strict D-2-hydroxyacid dehydrogenase, no formation of L-isomers [Zhu 2015b]; phenylpyruvate + NADH + H+ <=> D-phenyllactate + NAD+ [Zhu 2015b]; pyruvate + NAD(P)H + H+ <=> (R)-lactate + NAD(P)+ [Zhu 2015b]

Protein in Sporolactobacillus sp.: isolated from soil [Xu 2008]
Natural substrates and products in Sporolactobacillus sp.: pyruvate + NADH <=> (R)-lactate + NAD+ [Xu 2008]
Substrates and products in Sporolactobacillus sp.: pyruvate + NADH + H+ <=> (R)-lactate + NAD+ [Xu 2008]
Variants in Sporolactobacillus sp.: random mutagensis, and screening for gain-of-function mutants, mutant Y2-8 shows improved D(-)-lactate synthesis, which is 2fold increased compared to the wild-type strain DX12 [Xu 2008]

Protein in Amphioctopus fangsiao: studied in [Fujisawa 2005]
Source tissue in Amphioctopus fangsiao: mantle (activity is increased in starved animal) [Fujisawa 2005]; tentacle (activity is increased in starved animal) [Fujisawa 2005]

Protein in Sporolactobacillus sp. DX12: isolated from soil [Xu 2008]
Natural substrates and products in Sporolactobacillus sp. DX12: pyruvate + NADH <=> (R)-lactate + NAD+ [Xu 2008]
Substrates and products in Sporolactobacillus sp. DX12: pyruvate + NADH + H+ <=> (R)-lactate + NAD+ [Xu 2008]

Protein in Pediococcus pentosaceus ATCC 25745: studied in [Yu 2012]
Natural substrates and products in Pediococcus pentosaceus ATCC 25745: (R)-lactate + NAD+ <=> pyruvate + NADH + H+ [Yu 2012]; phenylpyruvate + NADH + H+ -> (R)-3-phenyllactate + NAD+ [Yu 2012]

Protein in Lactobacillus delbrueckii subsp. bulgaricus DSM 20081: ldhA (P26297) [Wang 2014]; ldhA (P26297), Ldb1010 (Q1GAA2) [Huang 2017]
Natural substrates and products in Lactobacillus delbrueckii subsp. bulgaricus DSM 20081: pyruvate + NADH + H+ <=> (R)-lactate + NAD+ [Wang 2014]

Protein in Weizmannia coagulans 2-6: ldhD (F8RPR8) [Wang 2014]
Natural substrates and products in Weizmannia coagulans 2-6: the enzyme shows very low in vivo activity [Wang 2014]; pyruvate + NADH + H+ <=> (R)-lactate + NAD+ [Wang 2014]

Protein in Rattus norvegicus Wistar: Ldhd (A0A0G2K1W9) [Chen 2015]
Natural substrates and products in Rattus norvegicus Wistar: (R)-lactate + NAD+ <=> pyruvate + NADH + H+ [Chen 2015]
Substrates and products in Rattus norvegicus Wistar: (R)-lactate + NAD+ <=> pyruvate + NADH + H+ (development of an assay system of D-lactate with good precision, accuracy, and sensitivity for the determination of D-lactate concentrations in rat serum. D-Lactate dehydrogenase (D-LDH) is utilized to catalyze D-lactate and NAD+ to pyruvate and NADH, analysis of D-lactate by HPLC, respectively. Structure of the enzymatic assay system with a UV-LED fluorescent spectrometer, and method optimization and validation, overview) [Chen 2015]

Protein in Burkholderia multivorans: studied in [Silva 2017]
Function in Burkholderia multivorans: physiological function (gene LdhR encoding an LysR-type transcriptional regulator is cotranscribed with D-lactate dehydrogenase gene LdhA. The overexpression of LdhA in a LdhR deletion mutant partially restores the reduced cell aggregate size and reduced surface-attached biofilms of the mutant) [Silva 2017]
Expression in Burkholderia multivorans: gene ldhR encoding an LysR-type transcriptional regulator is cotranscribed with D-lactate dehydrogenase gene ldhA [Silva 2017]

Protein in Treponema pallidum Nichols: ldhD (O83080) [Deka 2020]
Substrates and products in Treponema pallidum Nichols: D-lactate + NAD+ -> pyruvate + NADH + H+ [Deka 2020]; L-lactate + NAD+ -> pyruvate + NADH + H+ (very poor substrate) [Deka 2020]

Protein in Latilactobacillus sakei: enzyme activity appears in late stage of logarithmic growth, increase of activity due to growth in presence of 50 mM sodium acetate [Iino 2003]
Localisation in Latilactobacillus sakei: soluble [Iino 2003]

Protein in Lactiplantibacillus plantarum NCIMB 8826: studied in [Okano 2009]
Natural substrates and products in Lactiplantibacillus plantarum NCIMB 8826: strain NCIMB 8826 produces optically pure D-lactic acid [Okano 2009]

Protein in Leuconostoc mesenteroides subsp. mesenteroides ATCC 8293: gene ldhD or LEUM 1756 [Li 2012]
Natural substrates and products in Leuconostoc mesenteroides subsp. mesenteroides ATCC 8293: (R)-lactate + NAD+ <=> pyruvate + NADH + H+ [Li 2012]

Protein in Arabidopsis thaliana Columbia-0: studied in [Wienstroer 2012]
Natural substrates and products in Arabidopsis thaliana Columbia-0: (R)-lactate + NAD+ <=> pyruvate + NADH + H+ [Wienstroer 2012]

Protein in Staphylococcus epidermidis ATCC 12228: studied in [Yao 2016]
Natural substrates and products in Staphylococcus epidermidis ATCC 12228: pyruvate + NADH + H+ -> (R)-lactate + NAD+ [Yao 2016]

Protein in Lactiplantibacillus plantarum subsp. plantarum DSM 20174: C0LJH4 [Wang 2014]
Natural substrates and products in Lactiplantibacillus plantarum subsp. plantarum DSM 20174: pyruvate + NADH + H+ <=> (R)-lactate + NAD+ [Wang 2014]

Protein in Lactobacillus delbrueckii subsp. bulgaricus ATCC 1184: studied in [Sheng 2014]
Substrates and products in Lactobacillus delbrueckii subsp. bulgaricus ATCC 1184: 2-oxo-4-phenylbutyric acid + NADH + H+ -> (R)-2-hydroxy-4-phenylbutyric acid + NAD+ [Sheng 2014]

Protein in Furfurilactobacillus rossiae DSM 15814: A0A0R1RJ30 [Luo 2020a, Luo 2020b]
Substrates and products in Furfurilactobacillus rossiae DSM 15814: phenylpyruvate + NADH + H+ -> D-phenyllactate + NAD+ [Luo 2020a]

Protein in Sporolactobacillus laevolacticus JCM 2513: studied in [Nakano 2018]
Substrates and products in Sporolactobacillus laevolacticus JCM 2513: pyruvate + NADH + H+ -> (R)-lactate + NAD+ [Nakano 2018]

Protein in Lactiplantibacillus plantarum 39 / NRIC 1067 / ATCC 14917 / DSM 20174 / Latilactobacillus sakei NRIC 1071 / ATCC 15521 / NCIMB 1071: enzyme activity appears in late stage of logarithmic growth, increase of activity due to growth in presence of 50 mM sodium acetate [Iino 2003]

Natural substrates and products in Lactiplantibacillus plantarum NCIMB 8826 delta ldhL1 -xpk1::tkt-delta xpk: strain NCIMB 8826 produces optically pure D-lactic acid [Okano 2009]

Natural substrates and products in Aeropyrum pernix DSM 11879: (R)-lactate + NAD+ <=> pyruvate + NADH + H+ [Shibahara 2011]

Protein in Lactobacillus delbrueckii subsp. lactis DSM 20072: mutant strain RM2-24 derived from strain NCIM 2368, which is derived from strain ATCC 8000 [Singhvi 2013]

Protein in Escherichia coli BL21-DE3: A0A140N893 [Furukawa 2018]

Protein in Fusobacterium nucleatum subsp. nucleatum DSM 15643: FN0511 (Q8RG11) [Furukawa 2018]

Protein in Pseudomonas aeruginosa DSM 22644: ldhA (Q9I530) [Furukawa 2018]

Protein in Pyricularia oryzae ATCC MYA-4617: MGG_01202 (G4MWZ3) [Zhou 2017]

Protein in Sporolactobacillus inulinus YBS1-5: studied in [Wu 2019]

References:
[Wolin 1964] Wolin, M.J. Fructose-1,6-diphosphate requirement of streptococcal lactic dehydrogenases (1964), Science, 146, 775-776.
[Long 1973] Long, G.L.; Kaplan, N.O. Diphosphopyridine nucleotide-linked D-lactate dehydrogenases from the horseshoe crab, Limulus polyphemus and the seaworm, Nereis virens. I. Physical and chemical properties (1973), Arch. Biochem. Biophys., 154, 696-710.
[Isobe 2002] Isobe, K.; Koide, Y.; Yokoe, M.; Wakao, N. Crystallization and some properties of D-lactate dehydrogenase from Staphylococcus sp. LDH-1 (2002), J. Biosci. Bioeng., 94, 330-335.
[Iino 2003] Iino, T.; Uchimura, T.; Komagata, K. The effect of sodium acetate on the activity of L- and D-lactate dehydrogenases in Lactobacillus sakei NRIC 1071T and other lactic acid bacteria (2003), J. Gen. Appl. Microbiol., 49, 51-58.
[Fujisawa 2005] Fujisawa, T.; Akagi, S.; Kawase, M.; Yamamoto, M.; Ohmori, S. D-lactate metabolism in starved Octopus ocellatus (2005), J. Exp. Zool. A, 303A, 489-496.
[Xu 2008] Xu, T.T.; Bai, Z.Z.; Wang, L.J.; He, B.F. Breeding of D(-)-lactic acid high producing strain by low-energy ion implantation and preliminary analysis of related metabolism (2008), Appl. Biochem. Biotechnol., 160, 314-321.
[Okano 2009] Okano, K.; Yoshida, S.; Yamada, R.; Tanaka, T.; Ogino, C.; Fukuda, H.; Kondo, A. Improved production of homo-D-lactic acid via xylose fermentation by introduction of xylose assimilation genes and redirection of the phosphoketolase pathway to the pentose phosphate pathway in L-Lactate dehydrogenase gene-deficient Lactobacillus plantarum (2009), Appl. Environ. Microbiol., 75, 7858-7861.
[Shibahara 2011] Shibahara, T.; Satomura, T.; Kawakami, R.; Ohshima, T.; Sakuraba, H. Crystallization and preliminary X-ray analysis of a dye-linked D-lactate dehydrogenase from the aerobic hyperthermophilic archaeon Aeropyrum pernix (2011), Acta Crystallogr. Sect. F, 67, 1425-1427.
[Yu 2012] Yu, S.; Jiang, H.; Jiang, B.; Mu, W. Characterization of D-lactate dehydrogenase producing D-3-phenyllactic acid from Pediococcus pentosaceus (2012), Biosci. Biotechnol. Biochem., 76, 853-855.
[Li 2012] Li, L.; Eom, H.J.; Park, J.M.; Seo, E.; Ahn, J.E.; Kim, T.J.; Kim, J.H.; Han, N.S. Characterization of the major dehydrogenase related to D-lactic acid synthesis in Leuconostoc mesenteroides subsp. mesenteroides ATCC 8293 (2012), Enzyme Microb. Technol., 51, 274-279.
[Wienstroer 2012] Wienstroer, J.; Engqvist, M.K.; Kunz, H.H.; Fluegge, U.I.; Maurino, V.G. D-Lactate dehydrogenase as a marker gene allows positive selection of transgenic plants (2012), FEBS Lett., 586, 36-40.
[Yao 2016] Yao, P.; Cui, Y.; Yu, S.; Du, Y.; Feng, J.; Wu, Q.; Zhu, D. Efficient biosynthesis of (R)- or (S)-2-hydroxybutyrate from L-threonine through a synthetic biology approach (2016), Adv. Synth. Catal., 358, 2923-2928.
[Furukawa 2014] Furukawa, N.; Miyanaga, A.; Togawa, M.; Nakajima, M.; Taguchi, H. Diverse allosteric and catalytic functions of tetrameric D-lactate dehydrogenases from three Gram-negative bacteria (2014), AMB Express, 4, 76.
[Wang 2014] Wang, L.; Cai, Y.; Zhu, L.; Guo, H.; Yu, B. Major role of NAD-dependent lactate dehydrogenases in the production of L-lactic acid with high optical purity by the thermophile Bacillus coagulans (2014), Appl. Environ. Microbiol., 80, 7134-7141.
[Singhvi 2013] Singhvi, M.; Jadhav, A.; Gokhale, D. Supplementation of medium with diammonium hydrogen phosphate enhanced the D-lactate dehydrogenase levels leading to increased D-lactic acid productivity (2013), Biores. Technol., 146, 736-739.
[Chen 2015] Chen, C.M.; Chen, S.M.; Chien, P.J.; Yu, H.Y. Development of an enzymatic assay system of D-lactate using D-lactate dehydrogenase and a UV-LED fluorescent spectrometer (2015), J. Pharm. Biomed. Anal., 116, 150-155.
[Zhu 2015b] Zhu, L.; Xu, X.; Wang, L.; Dong, H.; Yu, B. The D-lactate dehydrogenase from Sporolactobacillus inulinus also possessing reversible deamination activity (2015), PLoS ONE, 10, e0139066.
[Sheng 2014] Sheng, B.; Zheng, Z.; Lv, M.; Zhang, H.; Qin, T.; Gao, C.; Ma, C.; Xu, P. Efficient production of (R)-2-hydroxy-4-phenylbutyric acid by using a coupled reconstructed D-lactate dehydrogenase and formate dehydrogenase system (2014), PLoS ONE, 9, e104204.
[Zheng 2013] Zheng, Z.; Sheng, B.; Gao, C.; Zhang, H.; Qin, T.; Ma, C.; Xu, P. Highly stereoselective biosynthesis of (R)-alpha-hydroxy carboxylic acids through rationally re-designed mutation of D-lactate dehydrogenase (2013), Sci. Rep., 3, 3401.
[Luo 2020a] Luo, X.; Zhang, Y.; Yin, F.; Hu, G.; Jia, Q.; Yao, C.; Fu, Y. Enzymological characterization of a novel D-lactate dehydrogenase from Lactobacillus rossiae and its application in D-phenyllactic acid synthesis (2020), 3 Biotech, 10, 101 .
[Luo 2020b] Luo, X.; Zhang, Y.; Yin, L.; Zheng, W.; Fu, Y. Efficient synthesis of d-phenyllactic acid by a whole-cell biocatalyst co-expressing glucose dehydrogenase and a novel D-lactate dehydrogenase from Lactobacillus rossiae (2020), 3 Biotech, 10, 14 .
[Huang 2017] Huang, Y.; You, C.; Liu, Z. Cloning of D-lactate dehydrogenase genes of Lactobacillus delbrueckii subsp. bulgaricus and their roles in D-lactic acid production (2017), 3 Biotech, 7, 194 .
[Silva 2017] Silva, I.; Ramires, M.; Azevedo, L.; Guerreiro, A.; Tavares, A.; Becker, J.; Moreira, L. Regulator LdhR and D-lactate dehydrogenase LdhA of Burkholderia multivorans play roles in carbon overflow and in planktonic cellular aggregate formation (2017), Appl. Environ. Microbiol., 83, e01343 .
[Kasai 2019] Kasai, T.; Suzuki, Y.; Kouzuma, A.; Watanabe, K. Roles of D-lactate dehydrogenases in the anaerobic growth of Shewanella oneidensis MR-1 on sugars (2019), Appl. Environ. Microbiol., 85, e02668 .
[Nakano 2018] Nakano, K.; Sawada, S.; Yamada, R.; Mimitsuka, T.; Ogino, H. Enhancement of the catalytic activity of D-lactate dehydrogenase from Sporolactobacillus laevolacticus by site-directed mutagenesis (2018), Biochem. Eng. J., 133, 214-218 .
[Furukawa 2018] Furukawa, N.; Miyanaga, A.; Nakajima, M.; Taguchi, H. Structural basis of sequential allosteric transitions in tetrameric D-lactate dehydrogenases from three Gram-negative bacteria (2018), Biochemistry, 57, 5388-5406 .
[Zhou 2017] Zhou, T.; Qin, L.; Zhu, X.; Shen, W.; Zou, J.; Wang, Z.; Wei, Y. The D-lactate dehydrogenase MoDLD1 is essential for growth and infection-related development in Magnaporthe oryzae (2017), Environ. Microbiol., 19, 3938-3958 .
[Jia 2018] Jia, B.; Pu, Z.J.; Tang, K.; Jia, X.; Kim, K.H.; Liu, X.; Jeon, C.O. Catalytic, computational, and evolutionary analysis of the (R)-lactate dehydrogenases responsible for D-lactic acid production in lactic acid bacteria (2018), J. Agric. Food Chem., 66, 8371-8381 .
[Wang 2018b] Wang, Y.; Bai, Y.; Fan, T.; Zheng, X.; Cai, Y. Reducing 3,4-dihydroxyphenylpyruvic acid to D-3,4-dihydroxyphenyllactic acid via a coenzyme nonspecific D-lactate dehydrogenase from Lactobacillus reuteri (2018), J. Appl. Microbiol., 125, 1739-1748 .
[Chen 2017] Chen, L.; Bai, Y.; Fan, T.P.; Zheng, X.; Cai, Y. Characterization of a D-lactate dehydrogenase from Lactobacillus fermentum JN248 with high phenylpyruvate reductive activity (2017), J. Food Sci., 82, 2269-2275 .
[Deka 2020] Deka, R.; Liu, W.; Norgard, M.; Brautigam, C. Biophysical and biochemical characterization of tp0037, a D-lactate dehydrogenase, supports an acetogenic energy conservation pathway in Treponema pallidum (2020), mBio, 11, e02249 .
[Wu 2019] Wu, B.; Yu, Q.; Zheng, S.; Pedroso, M.; Guddat, L.; He, B.; Schenk, G. Relative catalytic efficiencies and transcript levels of three d- and two l-lactate dehydrogenases for optically pure d-lactate production in Sporolactobacillus inulinus (2019), MicrobiologyOpen, 8, e704 .